Reaction catalysed:
- 2 4-coumaroyl-CoA + malonyl-CoA + H2O + H(+) = bisdemethoxycurcumin + 2 CO2 + 3 CoA
Rhea reactions: 2 4-coumaroyl-CoA + malonyl-CoA + H2O + H(+) = bisdemethoxycurcumin + 2 CO2 + 3 CoA (RHEA:34803)
Pathways recorded on its proteins:
- Secondary metabolite biosynthesis; flavonoid biosynthesis (1)

Swiss-Prot proteins (1 in 1 organisms):
- Oryza sativa subsp. japonica (Rice): Os07g0271500 (Q8LIL0)

This is EC 2.3.1.211, bisdemethoxycurcumin synthase.
Other names: curcuminoid synthase
Class: Transferases (EC 2.-.-.-) > Acyltransferases (EC 2.3.-.-) > Transferring groups other than amino-acyl groups (EC 2.3.1.-)
Comments:
- A polyketide synthase characterized from the plant Oryza sativa (rice) that catalyzes the formation of the C6-C7-C6 diarylheptanoid scaffold of bisdemethoxycurcumin.
- Unlike the process in the plant Curcuma longa (turmeric), where the conversion is carried out via a diketide intermediate by two different enzymes, the diketide intermediate formed by this enzyme remains within the enzyme's cavity and is not released to the environment.
- Formerly EC 2.3.1.n9.
